# hydroxymandelonitrile lyase
KEGG ortholog K08249
EC: 4.1.2.11

Reactions catalysed:
- Cyanohydrin <=> Cyanide ion + Aldehyde (R01409)
- (S)-4-Hydroxymandelonitrile <=> Hydrogen cyanide + 4-Hydroxybenzaldehyde (R02676)
- Cyanohydrin <=> Ketone + Cyanide ion (R02811)

Pathways:
- Cyanoamino acid metabolism (map00460)
- Metabolic pathways (map01100)
- Biosynthesis of secondary metabolites (map01110)

Functional classification:
- Enzymes > 4. Lyases > 4.1  Carbon-carbon lyases > 4.1.2  Aldehyde-lyases > 4.1.2.11  hydroxymandelonitrile lyase

Cross-references:
- GO: 0050419

References:
- Wajant H et al. Molecular cloning of hydroxynitrile lyase from Sorghum bicolor (L.). Homologies to serine carboxypeptidases. Plant Mol Biol 26:735-46 (1994) PMID:7948927
